Trifluoroacetate (An/Aerobic) degradation pathway (EAWAG Biocatalysis/Biodegradation Database)

Trifluoroacetate is produced by tropospheric hydroxyl radical attack on hydrofluorocarbons (HFCs) and hydrochlorofluorocarbons (HCFCs). Once trifluoroacetate is deposited at the Earth's surface it is microbially metabolized: anaerobically to acetate and aerobically to fluoroform, a potential ozone-depleting compound with a longer atmospheric lifetime than trifluoroacetate (Visscher, P. T., Culbertson, C. W., and Oremiand, R. S. Degradation of Trifluoroacetate in Oxic and Anoxic Sediments. Nature (London) (1994), 369(6483), 729-31.). Fluoroacetate can also be aerobically dehalogenated by haloacetate dehalogenase (Kawasaki, H., Tone, N., Tonomura, K. Purification and properties of haloacetate halidohydrolase specified by plasmid from Moraxella sp. strain B. Agric. Biol. Chem. (1981) 45: 35-42.).

Reactions in order from the starting compound:
1. trifluoroacetate reductive dehalogenase (EC 1.97.1.-): Trifluoroacetate ([O-]C(=O)C(F)(F)F) + 2H+ + 2e- => Difluoroacetate ([O-]C(=O)C(F)F) + HF; reference: Visscher, P. T., Culbertson, C. W., & Oremland, R. S. (1994). Degradation of Trifluoroacetate in Oxic and Anoxic Sediments. Nature (London). 369(6483), 729-31.
2. trifluoroacetate decarboxylase (EC 4.1.1.-): Trifluoroacetate ([O-]C(=O)C(F)(F)F) + H+ => Fluoroform (FC(F)F) + CO2; reference: Visscher, P. T., Culbertson, C. W., & Oremland, R. S. (1994). Degradation of Trifluoroacetate in Oxic and Anoxic Sediments. Nature (London). 369(6483), 729-31.
3. difluoroacetate reductive dehalogenase (EC 1.97.1.-): Difluoroacetate ([O-]C(=O)C(F)F) + 2H+ + 2e- => Fluoroacetate ([O-]C(=O)CF) + HF; reference: Visscher, P. T., Culbertson, C. W., & Oremland, R. S. (1994). Degradation of Trifluoroacetate in Oxic and Anoxic Sediments. Nature (London). 369(6483), 729-31.
4. fluoroacetate reductive dehalogenase (EC 1.97.1.-): Fluoroacetate ([O-]C(=O)CF) + 2H+ + 2e- => Acetate (CC([O-])=O) + HF; reference: Visscher, P. T., Culbertson, C. W., & Oremland, R. S. (1994). Degradation of Trifluoroacetate in Oxic and Anoxic Sediments. Nature (London). 369(6483), 729-31.
5. haloacetate dehalogenase (EC 3.8.1.3): Fluoroacetate ([O-]C(=O)CF) + H2O => Glycolate + H+ + F-; rule bt0022: Halomethyl derivative to 1-Methylalcohol derivative; reference: Liu JQ, Kurihara T, Ichiyama S, Miyagi M, Tsunasawa S, Kawasaki H, Soda K, Esaki N. J Biol Chem (1998) 273(47): 30897-902.

Text map:
     Trifluoroacetate                  Trifluoroacetate
    anaerobic consortium	      aerobic consortium
             |                                |
             |                                |
             | trifluoroacetate               | trifluoroacetate
             | reductive dehalogenase         | decarboxylase
             |                                |
             v                                v
      Difluoroacetate                     Fluoroform
             |
             | difluoroacetate
             | reductive dehalogenase
             |
             |       haloacetate
             v       dehalogenase
       Fluoroacetate ------------> Glycolate
             |                         |
             |                         |
             | fluoroacetate           |
             | reductive dehalogenase  |
             |                         v
             v                    Intermediary
	  Acetate                  Metabolism
             |                       (KEGG)
             |
             |
             |
             v
        Intermediary
         Metabolism
           (KEGG)